Borrelia burgdorferi infection induces lipid mediator production during Lyme arthritis
Borrelia burgdorferi infection induces lipid mediator production during Lyme arthritis. Charles R. Brown, et al. Biochimie. ;141:86-90. PMC5610093, F2

Upon injury or infection arachidonic acid (AA) is released from membrane stores through the action of cytosolic phospholipase A2. AA is then acted upon by various enzymes (blue boxes) and converted into numerous bioactive lipid compounds (ovals) with wide ranging pharmacological effects.

Text mining of the figure suggests these Mus musculus genes: Lta, Ltb, Hxa
